Colforsin
Xenopus laevis, Comparative Toxicogenomics Database, MeSH D005576

Colforsin results in increased expression of mRNA:
- NKX2-1, PAX8, SLC5A5 (PMID 16837620)

Effects on cell and tissue processes:
- Colforsin results in increased pigmentation, in Tissues (PMID 26443706)
